Sco-GEM: Quinol and Quinone Biosynthesis
Organism: Streptomyces coelicolor A3(2)
2 reactions and 1 gene.
The model file names no subsystems; reactions are grouped by the subsystem or pathway that their identifiers have in BiGG, VMH, KEGG or MetaCyc, so a group may be only a fragment of its pathway.

1. Aminodeoxyfutalosine nucleosidase
   6-amino-6-deoxyfutalosine + H2O -> Adenine + de-Hypoxanthine futalosine + H+  (cytoplasm)

2. Dehypoxanthine futalosine:S-adenosyl-L-methionine oxidoreductase
   S-Adenosyl-L-methionine + de-Hypoxanthine futalosine -> Cyclic de-hypoxanthine futalosine + 5'-Deoxyadenosine + H+ + L-Methionine  (cytoplasm)
   Genes: SCD16A.33c